A KEGG ortholog group

Pathways
ABC transporters (map02010)

Functional classification
KEGG Orthology (KO) > Brite Hierarchies > Protein families: signaling and cellular processes > Transporters
Transporters > ABC transporters, prokaryotic type > Metallic cation, iron-siderophore and vitamin B12 transporters > Manganese transporter

The ortholog described above: manganese transport system permease protein
KEGG ortholog K19976
Symbol: mntB

Cross-references
COG: COG1108
TC: 3.A.1.15.15

References
Horsburgh MJ et al. MntR modulates expression of the PerR regulon and superoxide resistance in Staphylococcus aureus through control of manganese uptake. Mol Microbiol 44:1269-86 (2002) doi:10.1046/j.1365-2958.2002.02944.x
